Organism: Homo sapiens
Location: Endoplasmic reticulum lumen
General function: Involved in calcium ion binding
Specific function: Not known. Binds calcium

Associated metabolites
Calcium

Gene Ontology
Function: cation binding; calcium ion binding; ion binding; metal ion binding; binding

References
PMID 14702039, PMID 15489334, PMID 16572171, PMID 8034671

Protein: Reticulocalbin-2 (gene RCN2, UniProt Q14257, HMDBP07965, locus 15q23); also called Calcium-binding protein ERC-55, E6-binding protein, E6BP